A KEGG ortholog group

## Pathways
Inositol phosphate metabolism (map00562)
Metabolic pathways (map01100)
Tuberculosis (map05152)

## Functional classification
Enzymes > 3. Hydrolases > 3.1  Acting on ester bonds > 3.1.3  Phosphoric-monoester hydrolases > 3.1.3.64  this ortholog

The ortholog described above: phosphatidylinositol-3-phosphatase
KEGG ortholog K21302
Symbol: sapM
EC: 3.1.3.64

## Genes in model organisms
Mycobacterium tuberculosis H37Rv: sapM

## Cross-references
GO: 0004438

## References
Saleh MT and Belisle JT. Secretion of an acid phosphatase (SapM) by Mycobacterium tuberculosis that is similar to eukaryotic acid phosphatases. J Bacteriol 182:6850-3 (2000) PMID:11073936
Vergne I et al. Mechanism of phagolysosome biogenesis block by viable Mycobacterium tuberculosis. Proc Natl Acad Sci U S A 102:4033-8 (2005) PMID:15753315
